Reaction class: C1x-C1y:*-O2x:C1y+C1y-C1y+C1y; O1a-O2x:*-C1y:C1y-C1y
KEGG reaction class RC00989 (atom-type changes at the reaction centre, the different atoms and the matched atoms)

Substrate-product pairs:
* Scopolamine / (6S)-Hydroxyhyoscyamine

Reactions:
* (6S)-Hydroxyhyoscyamine + 2-Oxoglutarate + Oxygen <=> Scopolamine + Succinate + CO2 + H2O (R03737)
